Curated chemical-gene interactions, Comparative Toxicogenomics Database (part 15 of 15)
Organism: Homo sapiens

- [[the compound co-treated with Ethanol] results in increased abundance of [Particulate Matter co-treated with Polycyclic Aromatic Hydrocarbons]] which results in decreased expression of TRAM1 mRNA (PMID 29432896)
- [[the compound co-treated with 1-Butanol] results in increased abundance of [Particulate Matter co-treated with Polycyclic Aromatic Hydrocarbons]] which results in decreased expression of TRAPPC3 mRNA (PMID 29432896)
- [[the compound co-treated with 1-Butanol] results in increased abundance of [Particulate Matter co-treated with Polycyclic Aromatic Hydrocarbons]] which results in decreased expression of TRGV5 mRNA (PMID 29432896)
- [the compound results in increased abundance of [Particulate Matter co-treated with Polycyclic Aromatic Hydrocarbons]] which results in decreased expression of TRGV5 mRNA (PMID 29432896)
- [[the compound co-treated with 1-Butanol] results in increased abundance of [Particulate Matter co-treated with Polycyclic Aromatic Hydrocarbons]] which results in increased expression of TRIB1 mRNA (PMID 29432896)
- [[the compound co-treated with isobutyl alcohol] results in increased abundance of [Particulate Matter co-treated with Polycyclic Aromatic Hydrocarbons]] which results in decreased expression of TRIM33 mRNA (PMID 29432896)
- [[the compound co-treated with 1-Butanol] results in increased abundance of [Particulate Matter co-treated with Polycyclic Aromatic Hydrocarbons]] which results in increased expression of TRIM47 mRNA (PMID 29432896)
- [[the compound co-treated with isobutyl alcohol] results in increased abundance of [Particulate Matter co-treated with Polycyclic Aromatic Hydrocarbons]] which results in increased expression of TRIM47 mRNA (PMID 29432896)
- [[the compound co-treated with 1-Butanol] results in increased abundance of [Particulate Matter co-treated with Polycyclic Aromatic Hydrocarbons]] which results in increased expression of TRIOBP mRNA (PMID 29432896)
- [the compound results in increased abundance of [Particulate Matter co-treated with Polycyclic Aromatic Hydrocarbons]] which results in increased expression of TRIR mRNA (PMID 29432896)
- [[the compound co-treated with 1-Butanol] results in increased abundance of [Particulate Matter co-treated with Polycyclic Aromatic Hydrocarbons]] which results in increased expression of TRMT1 mRNA (PMID 29432896)
- [the compound results in increased abundance of [Particulate Matter co-treated with Polycyclic Aromatic Hydrocarbons]] which results in increased expression of TRMT5 mRNA (PMID 29432896)
- [[the compound co-treated with Ethanol] results in increased abundance of [Particulate Matter co-treated with Polycyclic Aromatic Hydrocarbons]] which results in decreased expression of TROAP mRNA (PMID 29432896)
- [[the compound co-treated with 1-Butanol] results in increased abundance of [Particulate Matter co-treated with Polycyclic Aromatic Hydrocarbons]] which results in decreased expression of TRPT1 mRNA (PMID 29432896)
- [the compound results in increased abundance of [Particulate Matter co-treated with Polycyclic Aromatic Hydrocarbons]] which results in increased expression of TSC22D3 mRNA (PMID 29432896)
- [[the compound co-treated with isobutyl alcohol] results in increased abundance of [Particulate Matter co-treated with Polycyclic Aromatic Hydrocarbons]] which results in increased expression of TSEN15 mRNA (PMID 29432896)
- [[the compound co-treated with 1-Butanol] results in increased abundance of [Particulate Matter co-treated with Polycyclic Aromatic Hydrocarbons]] which results in increased expression of TSEN54 mRNA (PMID 29432896)
- [[the compound co-treated with isobutyl alcohol] results in increased abundance of [Particulate Matter co-treated with Polycyclic Aromatic Hydrocarbons]] which results in decreased expression of TSPAN9 mRNA (PMID 29432896)
- [[the compound co-treated with 1-Butanol] results in increased abundance of [Particulate Matter co-treated with Polycyclic Aromatic Hydrocarbons]] which results in increased expression of TSPO mRNA (PMID 29432896)
- [[the compound co-treated with Ethanol] results in increased abundance of [Particulate Matter co-treated with Polycyclic Aromatic Hydrocarbons]] which results in increased expression of TSPO mRNA (PMID 29432896)
- [[the compound co-treated with isobutyl alcohol] results in increased abundance of [Particulate Matter co-treated with Polycyclic Aromatic Hydrocarbons]] which results in increased expression of TSPO mRNA (PMID 29432896)
- [the compound results in increased abundance of [Particulate Matter co-treated with Polycyclic Aromatic Hydrocarbons]] which results in increased expression of TSPO mRNA (PMID 29432896)
- [[the compound co-treated with 1-Butanol] results in increased abundance of [Particulate Matter co-treated with Polycyclic Aromatic Hydrocarbons]] which results in increased expression of TTLL12 mRNA (PMID 29432896)
- [the compound results in increased abundance of [Particulate Matter co-treated with Polycyclic Aromatic Hydrocarbons]] which results in increased expression of TTLL12 mRNA (PMID 29432896)
- [[the compound co-treated with isobutyl alcohol] results in increased abundance of [Particulate Matter co-treated with Polycyclic Aromatic Hydrocarbons]] which results in increased expression of TUBB2A mRNA (PMID 29432896)
- [the compound results in increased abundance of [Particulate Matter co-treated with Polycyclic Aromatic Hydrocarbons]] which results in increased expression of TUBB2B mRNA (PMID 29432896)
- [[the compound co-treated with 1-Butanol] results in increased abundance of [Particulate Matter co-treated with Polycyclic Aromatic Hydrocarbons]] which results in increased expression of TUBB6 mRNA (PMID 29432896)
- [[the compound co-treated with 1-Butanol] results in increased abundance of [Particulate Matter co-treated with Polycyclic Aromatic Hydrocarbons]] which results in increased expression of TUFM mRNA (PMID 29432896)
- [[the compound co-treated with isobutyl alcohol] results in increased abundance of [Particulate Matter co-treated with Polycyclic Aromatic Hydrocarbons]] which results in decreased expression of TWIST1 mRNA (PMID 29432896)
- [[the compound co-treated with isobutyl alcohol] results in increased abundance of [Particulate Matter co-treated with Polycyclic Aromatic Hydrocarbons]] which results in decreased expression of TXN mRNA (PMID 29432896)
- [[the compound co-treated with 1-Butanol] results in increased abundance of [Particulate Matter co-treated with Polycyclic Aromatic Hydrocarbons]] which results in decreased expression of TXNIP mRNA (PMID 29432896)
- [[the compound co-treated with Ethanol] results in increased abundance of [Particulate Matter co-treated with Polycyclic Aromatic Hydrocarbons]] which results in increased expression of TXNIP mRNA (PMID 29432896)
- [[the compound co-treated with isobutyl alcohol] results in increased abundance of [Particulate Matter co-treated with Polycyclic Aromatic Hydrocarbons]] which results in decreased expression of TXNIP mRNA (PMID 29432896)
- [the compound results in increased abundance of [Particulate Matter co-treated with Polycyclic Aromatic Hydrocarbons]] which affects the expression of TXNIP mRNA (PMID 29432896)
- [[the compound co-treated with 1-Butanol] results in increased abundance of [Particulate Matter co-treated with Polycyclic Aromatic Hydrocarbons]] which results in increased expression of TXNRD1 mRNA (PMID 29432896)
- [[the compound co-treated with Ethanol] results in increased abundance of [Particulate Matter co-treated with Polycyclic Aromatic Hydrocarbons]] which results in increased expression of TXNRD1 mRNA (PMID 29432896)
- [the compound results in increased abundance of [Particulate Matter co-treated with Polycyclic Aromatic Hydrocarbons]] which results in increased expression of TXNRD1 mRNA (PMID 29432896)
- [[the compound co-treated with 1-Butanol] results in increased abundance of [Particulate Matter co-treated with Polycyclic Aromatic Hydrocarbons]] which results in increased expression of TYSND1 mRNA (PMID 29432896)
- [[the compound co-treated with Ethanol] results in increased abundance of [Particulate Matter co-treated with Polycyclic Aromatic Hydrocarbons]] which results in decreased expression of TYW2 mRNA (PMID 29432896)
- [[the compound co-treated with 1-Butanol] results in increased abundance of [Particulate Matter co-treated with Polycyclic Aromatic Hydrocarbons]] which results in decreased expression of UBAC2 mRNA (PMID 29432896)
- [[the compound co-treated with Ethanol] results in increased abundance of [Particulate Matter co-treated with Polycyclic Aromatic Hydrocarbons]] which results in increased expression of UBALD1 mRNA (PMID 29432896)
- [[the compound co-treated with 1-Butanol] results in increased abundance of [Particulate Matter co-treated with Polycyclic Aromatic Hydrocarbons]] which results in increased expression of UBAP1 mRNA (PMID 29432896)
- [[the compound co-treated with Ethanol] results in increased abundance of [Particulate Matter co-treated with Polycyclic Aromatic Hydrocarbons]] which results in decreased expression of UBE2D3 mRNA (PMID 29432896)
- [[the compound co-treated with isobutyl alcohol] results in increased abundance of [Particulate Matter co-treated with Polycyclic Aromatic Hydrocarbons]] which results in decreased expression of UBE2J1 mRNA (PMID 29432896)
- [[the compound co-treated with isobutyl alcohol] results in increased abundance of [Particulate Matter co-treated with Polycyclic Aromatic Hydrocarbons]] which results in decreased expression of UBE2N mRNA (PMID 29432896)
- [[the compound co-treated with 1-Butanol] results in increased abundance of [Particulate Matter co-treated with Polycyclic Aromatic Hydrocarbons]] which results in decreased expression of UBL4A mRNA (PMID 29432896)
- [[the compound co-treated with isobutyl alcohol] results in increased abundance of [Particulate Matter co-treated with Polycyclic Aromatic Hydrocarbons]] which results in decreased expression of UIMC1 mRNA (PMID 29432896)
- [the compound results in increased abundance of [Particulate Matter co-treated with Polycyclic Aromatic Hydrocarbons]] which results in increased expression of UNC45A mRNA (PMID 29432896)
- [[the compound co-treated with 1-Butanol] results in increased abundance of [Particulate Matter co-treated with Polycyclic Aromatic Hydrocarbons]] which results in decreased expression of UPF2 mRNA (PMID 29432896)
- [[the compound co-treated with isobutyl alcohol] results in increased abundance of [Particulate Matter co-treated with Polycyclic Aromatic Hydrocarbons]] which results in decreased expression of UROS mRNA (PMID 29432896)
- [[the compound co-treated with isobutyl alcohol] results in increased abundance of [Particulate Matter co-treated with Polycyclic Aromatic Hydrocarbons]] which results in decreased expression of USP13 mRNA (PMID 29432896)
- [[the compound co-treated with isobutyl alcohol] results in increased abundance of [Particulate Matter co-treated with Polycyclic Aromatic Hydrocarbons]] which results in increased expression of VASN mRNA (PMID 29432896)
- [[the compound co-treated with Ethanol] results in increased abundance of [Particulate Matter co-treated with Polycyclic Aromatic Hydrocarbons]] which results in increased expression of VASP mRNA (PMID 29432896)
- [[the compound co-treated with 1-Butanol] results in increased abundance of [Particulate Matter co-treated with Polycyclic Aromatic Hydrocarbons]] which results in decreased expression of VCAN mRNA (PMID 29432896)
- [[the compound co-treated with Ethanol] results in increased abundance of [Particulate Matter co-treated with Polycyclic Aromatic Hydrocarbons]] which results in increased expression of VGLL4 mRNA (PMID 29432896)
- [[the compound co-treated with Ethanol] results in increased abundance of [Particulate Matter co-treated with Polycyclic Aromatic Hydrocarbons]] which results in decreased expression of VKORC1L1 mRNA (PMID 29432896)
- [[the compound co-treated with 1-Butanol] results in increased abundance of [Particulate Matter co-treated with Polycyclic Aromatic Hydrocarbons]] which results in increased expression of VPS25 mRNA (PMID 29432896)
- [[the compound co-treated with isobutyl alcohol] results in increased abundance of [Particulate Matter co-treated with Polycyclic Aromatic Hydrocarbons]] which results in increased expression of VPS37B mRNA (PMID 29432896)
- [[the compound co-treated with 1-Butanol] results in increased abundance of [Particulate Matter co-treated with Polycyclic Aromatic Hydrocarbons]] which results in decreased expression of VPS41 mRNA (PMID 29432896)
- [the compound results in increased abundance of [Particulate Matter co-treated with Polycyclic Aromatic Hydrocarbons]] which results in decreased expression of VPS41 mRNA (PMID 29432896)
- [[the compound co-treated with Ethanol] results in increased abundance of [Particulate Matter co-treated with Polycyclic Aromatic Hydrocarbons]] which results in increased expression of VPS72 mRNA (PMID 29432896)
- [[the compound co-treated with isobutyl alcohol] results in increased abundance of [Particulate Matter co-treated with Polycyclic Aromatic Hydrocarbons]] which results in increased expression of VPS72 mRNA (PMID 29432896)
- [the compound results in increased abundance of [Particulate Matter co-treated with Polycyclic Aromatic Hydrocarbons]] which results in increased expression of VPS72 mRNA (PMID 29432896)
- [[the compound co-treated with 1-Butanol] results in increased abundance of [Particulate Matter co-treated with Polycyclic Aromatic Hydrocarbons]] which results in increased expression of WARS1 mRNA (PMID 29432896)
- [[the compound co-treated with 1-Butanol] results in increased abundance of [Particulate Matter co-treated with Polycyclic Aromatic Hydrocarbons]] which results in increased expression of WASF2 mRNA (PMID 29432896)
- [[the compound co-treated with Ethanol] results in increased abundance of [Particulate Matter co-treated with Polycyclic Aromatic Hydrocarbons]] which results in increased expression of WASF2 mRNA (PMID 29432896)
- [[the compound co-treated with isobutyl alcohol] results in increased abundance of [Particulate Matter co-treated with Polycyclic Aromatic Hydrocarbons]] which results in increased expression of WASF2 mRNA (PMID 29432896)
- [the compound results in increased abundance of [Particulate Matter co-treated with Polycyclic Aromatic Hydrocarbons]] which results in increased expression of WASF2 mRNA (PMID 29432896)
- [[the compound co-treated with 1-Butanol] results in increased abundance of [Particulate Matter co-treated with Polycyclic Aromatic Hydrocarbons]] which results in increased expression of WDR1 mRNA (PMID 29432896)
- [[the compound co-treated with Ethanol] results in increased abundance of [Particulate Matter co-treated with Polycyclic Aromatic Hydrocarbons]] which results in increased expression of WHR1 mRNA (PMID 29432896)
- [[the compound co-treated with 1-Butanol] results in increased abundance of [Particulate Matter co-treated with Polycyclic Aromatic Hydrocarbons]] which results in increased expression of WRAP73 mRNA (PMID 29432896)
- [[the compound co-treated with Ethanol] results in increased abundance of [Particulate Matter co-treated with Polycyclic Aromatic Hydrocarbons]] which results in decreased expression of WSB1 mRNA (PMID 29432896)
- [[the compound co-treated with 1-Butanol] results in increased abundance of [Particulate Matter co-treated with Polycyclic Aromatic Hydrocarbons]] which results in increased expression of XBP1 mRNA (PMID 29432896)
- [the compound results in increased abundance of [Particulate Matter co-treated with Polycyclic Aromatic Hydrocarbons]] which results in increased expression of XBP1 mRNA (PMID 29432896)
- [[the compound co-treated with isobutyl alcohol] results in increased abundance of [Particulate Matter co-treated with Polycyclic Aromatic Hydrocarbons]] which results in decreased expression of XPNPEP1 mRNA (PMID 29432896)
- [the compound results in increased abundance of [Particulate Matter co-treated with Polycyclic Aromatic Hydrocarbons]] which results in increased expression of XPNPEP3 mRNA (PMID 29432896)
- [the compound results in increased abundance of [Particulate Matter co-treated with Polycyclic Aromatic Hydrocarbons]] which results in increased expression of XRCC2 mRNA (PMID 29432896)
- [[the compound co-treated with Ethanol] results in increased abundance of [Particulate Matter co-treated with Polycyclic Aromatic Hydrocarbons]] which results in increased expression of XRCC3 mRNA (PMID 29432896)
- [the compound results in increased abundance of [Particulate Matter co-treated with Polycyclic Aromatic Hydrocarbons]] which results in increased expression of XRCC3 mRNA (PMID 29432896)
- [[the compound co-treated with Ethanol] results in increased abundance of [Particulate Matter co-treated with Polycyclic Aromatic Hydrocarbons]] which results in increased expression of XRCC6 mRNA (PMID 29432896)
- [[the compound co-treated with Ethanol] results in increased abundance of [Particulate Matter co-treated with Polycyclic Aromatic Hydrocarbons]] which results in increased expression of XRCC6P1 mRNA (PMID 29432896)
- [[the compound co-treated with 1-Butanol] results in increased abundance of [Particulate Matter co-treated with Polycyclic Aromatic Hydrocarbons]] which results in increased expression of YARS1 mRNA (PMID 29432896)
- [the compound results in increased abundance of [Particulate Matter co-treated with Polycyclic Aromatic Hydrocarbons]] which results in increased expression of YARS1 mRNA (PMID 29432896)
- [the compound results in increased abundance of [Particulate Matter co-treated with Polycyclic Aromatic Hydrocarbons]] which results in increased expression of YDJC mRNA (PMID 29432896)
- [[the compound co-treated with 1-Butanol] results in increased abundance of [Particulate Matter co-treated with Polycyclic Aromatic Hydrocarbons]] which results in decreased expression of ZBTB16 mRNA (PMID 29432896)
- [[the compound co-treated with Ethanol] results in increased abundance of [Particulate Matter co-treated with Polycyclic Aromatic Hydrocarbons]] which results in decreased expression of ZBTB16 mRNA (PMID 29432896)
- [[the compound co-treated with Ethanol] results in increased abundance of [Particulate Matter co-treated with Polycyclic Aromatic Hydrocarbons]] which results in decreased expression of ZBTB33 mRNA (PMID 29432896)
- [[the compound co-treated with Ethanol] results in increased abundance of [Particulate Matter co-treated with Polycyclic Aromatic Hydrocarbons]] which results in increased expression of ZBTB48 mRNA (PMID 29432896)
- [[the compound co-treated with 1-Butanol] results in increased abundance of [Particulate Matter co-treated with Polycyclic Aromatic Hydrocarbons]] which results in decreased expression of ZBTB8OS mRNA (PMID 29432896)
- [[the compound co-treated with Ethanol] results in increased abundance of [Particulate Matter co-treated with Polycyclic Aromatic Hydrocarbons]] which results in decreased expression of ZC3H4 mRNA (PMID 29432896)
- [[the compound co-treated with isobutyl alcohol] results in increased abundance of [Particulate Matter co-treated with Polycyclic Aromatic Hydrocarbons]] which results in decreased expression of ZC3H4 mRNA (PMID 29432896)
- [[the compound co-treated with 1-Butanol] results in increased abundance of [Particulate Matter co-treated with Polycyclic Aromatic Hydrocarbons]] which results in increased expression of ZFAS1 mRNA (PMID 29432896)
- [[the compound co-treated with Ethanol] results in increased abundance of [Particulate Matter co-treated with Polycyclic Aromatic Hydrocarbons]] which results in decreased expression of ZFP36L2 mRNA (PMID 29432896)
- [the compound results in increased abundance of [Particulate Matter co-treated with Polycyclic Aromatic Hydrocarbons]] which results in decreased expression of ZFP36L2 mRNA (PMID 29432896)
- [[the compound co-treated with 1-Butanol] results in increased abundance of [Particulate Matter co-treated with Polycyclic Aromatic Hydrocarbons]] which results in increased expression of ZMAT3 mRNA (PMID 29432896)
- [the compound results in increased abundance of [Particulate Matter co-treated with Polycyclic Aromatic Hydrocarbons]] which results in increased expression of ZMAT3 mRNA (PMID 29432896)
- [[the compound co-treated with isobutyl alcohol] results in increased abundance of [Particulate Matter co-treated with Polycyclic Aromatic Hydrocarbons]] which results in increased expression of ZNF185 mRNA (PMID 29432896)
- [the compound results in increased abundance of [Particulate Matter co-treated with Polycyclic Aromatic Hydrocarbons]] which results in increased expression of ZNF185 mRNA (PMID 29432896)
- [[the compound co-treated with 1-Butanol] results in increased abundance of [Particulate Matter co-treated with Polycyclic Aromatic Hydrocarbons]] which results in decreased expression of ZNF22 mRNA (PMID 29432896)
- [[the compound co-treated with Ethanol] results in increased abundance of [Particulate Matter co-treated with Polycyclic Aromatic Hydrocarbons]] which results in decreased expression of ZNF22 mRNA (PMID 29432896)
- [[the compound co-treated with 1-Butanol] results in increased abundance of [Particulate Matter co-treated with Polycyclic Aromatic Hydrocarbons]] which results in decreased expression of ZNF318 mRNA (PMID 29432896)
- [[the compound co-treated with 1-Butanol] results in increased abundance of [Particulate Matter co-treated with Polycyclic Aromatic Hydrocarbons]] which results in increased expression of ZNF394 mRNA (PMID 29432896)
- [the compound results in increased abundance of [Particulate Matter co-treated with Polycyclic Aromatic Hydrocarbons]] which results in increased expression of ZNF394 mRNA (PMID 29432896)
- [the compound results in increased abundance of [Particulate Matter co-treated with Polycyclic Aromatic Hydrocarbons]] which results in increased expression of ZNF395 mRNA (PMID 29432896)
- [[the compound co-treated with 1-Butanol] results in increased abundance of [Particulate Matter co-treated with Polycyclic Aromatic Hydrocarbons]] which results in decreased expression of ZNF511 mRNA (PMID 29432896)
- [the compound results in increased abundance of [Particulate Matter co-treated with Polycyclic Aromatic Hydrocarbons]] which results in increased expression of ZNF549 mRNA (PMID 29432896)
- [[the compound co-treated with 1-Butanol] results in increased abundance of [Particulate Matter co-treated with Polycyclic Aromatic Hydrocarbons]] which results in increased expression of ZNF598 mRNA (PMID 29432896)
- [the compound results in increased abundance of [Particulate Matter co-treated with Polycyclic Aromatic Hydrocarbons]] which results in increased expression of ZNF598 mRNA (PMID 29432896)
- [the compound results in increased abundance of [Particulate Matter co-treated with Polycyclic Aromatic Hydrocarbons]] which results in decreased expression of ZNF669 mRNA (PMID 29432896)
- [[the compound co-treated with 1-Butanol] results in increased abundance of [Particulate Matter co-treated with Polycyclic Aromatic Hydrocarbons]] which results in decreased expression of ZNF672 mRNA (PMID 29432896)
- [[the compound co-treated with Ethanol] results in increased abundance of [Particulate Matter co-treated with Polycyclic Aromatic Hydrocarbons]] which results in decreased expression of ZNF672 mRNA (PMID 29432896)
- [the compound results in increased abundance of [Particulate Matter co-treated with Polycyclic Aromatic Hydrocarbons]] which results in decreased expression of ZNF672 mRNA (PMID 29432896)
- [the compound results in increased abundance of [Particulate Matter co-treated with Polycyclic Aromatic Hydrocarbons]] which results in increased expression of ZNF69 mRNA (PMID 29432896)
- [[the compound co-treated with 1-Butanol] results in increased abundance of [Particulate Matter co-treated with Polycyclic Aromatic Hydrocarbons]] which results in decreased expression of ZNF93 mRNA (PMID 29432896)
- [the compound results in increased abundance of [Particulate Matter co-treated with Polycyclic Aromatic Hydrocarbons]] which results in decreased expression of ZNF93 mRNA (PMID 29432896)
- [[the compound co-treated with isobutyl alcohol] results in increased abundance of [Particulate Matter co-treated with Polycyclic Aromatic Hydrocarbons]] which results in decreased expression of ZSWIM1 mRNA (PMID 29432896)
- [[the compound co-treated with 1-Butanol] results in increased abundance of [Particulate Matter co-treated with Polycyclic Aromatic Hydrocarbons]] which results in increased expression of ZYX mRNA (PMID 29432896)
- [[the compound co-treated with isobutyl alcohol] results in increased abundance of [Particulate Matter co-treated with Polycyclic Aromatic Hydrocarbons]] which results in increased expression of ZYX mRNA (PMID 29432896)
- [the compound results in increased abundance of [Particulate Matter co-treated with Polycyclic Aromatic Hydrocarbons]] which results in increased expression of ZYX mRNA (PMID 29432896)

Effects on cell and tissue processes:
- [[the compound co-treated with 1-Butanol] results in increased abundance of [Particulate Matter co-treated with Polycyclic Aromatic Hydrocarbons]] which results in increased positive regulation of cell death, in Lung, Epithelial Cells, Cell Line (PMID 29432896)
- [[the compound co-treated with Ethanol] results in increased abundance of [Particulate Matter co-treated with Polycyclic Aromatic Hydrocarbons]] which results in increased positive regulation of cell death, in Lung, Epithelial Cells, Cell Line (PMID 29432896)
- [[the compound co-treated with isobutyl alcohol] results in increased abundance of [Particulate Matter co-treated with Polycyclic Aromatic Hydrocarbons]] which results in increased positive regulation of cell death, in Lung, Epithelial Cells, Cell Line (PMID 29432896)
- [the compound results in increased abundance of [Particulate Matter co-treated with Polycyclic Aromatic Hydrocarbons]] which results in increased positive regulation of cell death, in Lung, Epithelial Cells, Cell Line (PMID 29432896)
- [[the compound co-treated with 1-Butanol] results in increased abundance of [Particulate Matter co-treated with Polycyclic Aromatic Hydrocarbons]] which affects positive regulation of cell population proliferation, in Lung, Epithelial Cells, Cell Line (PMID 29432896)
- [[the compound co-treated with Ethanol] results in increased abundance of [Particulate Matter co-treated with Polycyclic Aromatic Hydrocarbons]] which affects positive regulation of cell population proliferation, in Lung, Epithelial Cells, Cell Line (PMID 29432896)
- [[the compound co-treated with isobutyl alcohol] results in increased abundance of [Particulate Matter co-treated with Polycyclic Aromatic Hydrocarbons]] which affects positive regulation of cell population proliferation, in Lung, Epithelial Cells, Cell Line (PMID 29432896)
- [the compound results in increased abundance of [Particulate Matter co-treated with Polycyclic Aromatic Hydrocarbons]] which affects positive regulation of cell population proliferation, in Lung, Epithelial Cells, Cell Line (PMID 29432896)

Compound: Gasoline (MeSH D005742)
